A drug

## Properties
- Formula: C23H45N5O14
- Exact mass: 615.2963
- Mol weight: 615.63
- Source: Streptomyces chrestomyceticus

## Efficacy
- Antibiotic, Amebicide, Protein biosynthesis inhibitor

## Targets
- 30S ribosomal subunit

## Pathways of the targets
- Ribosome (ko03010)

## Interactions
- Biosynthesis
- map00524  Neomycin, kanamycin and gentamicin biosynthesis

## Class
- Antibacterial
- DG01447  Aminoglycoside antibiotic

Name of this drug: Paromomycin (INN)
KEGG drug D07467

## Classification
- Anatomical Therapeutic Chemical (ATC) classification > A ALIMENTARY TRACT AND METABOLISM > A07 ANTIDIARRHEALS, INTESTINAL ANTIINFLAMMATORY/ANTIINFECTIVE AGENTS > A07A INTESTINAL ANTIINFECTIVES > A07AA Antibiotics > A07AA06 Paromomycin
- Drug groups > Antibacterial > DG01447  Aminoglycoside antibiotic > DG00084  Paromomycin
- Antimicrobials > Antibacterials > Protein biosynthesis inhibitor > Aminoglycoside

## Comment
- Same as: C00832
- ATC code: A07AA06
- Chemical structure group: DG00084
- Product (DG00084): D00868<JP/US>

## Cross-references
- CAS: 7542-37-2
- PubChem: 96024433
- PDB-CCD: PAR[PDBj]
- LigandBox: D07467
- NIKKAJI: J8.952D
